Mir19b-2 (MGI:MGI:2676868)
Organism: Mus musculus
Type: Gene Ontology causal activity model

Annotated activities:
- Mir19b-2 acts causally upstream of or within negative regulation of apoptotic process [PMID 18329372]
- Mir19b-2 acts causally upstream of or within ossification [PMID 25751060]
- Mir19b-2 acts causally upstream of or within response to bacterium [PMID 24205035]
- Mir19b-2 acts causally upstream of or within negative regulation of B cell apoptotic process [PMID 18329372]
- Mir19b-2 acts causally upstream of or within cellular response to leukemia inhibitory factor [PMID 20439489]
- Mir19b-2 acts causally upstream of or within long-term synaptic potentiation [PMID 25858512]
Other statements:
- Mir19b-2 (part of RISC complex) [PMID 23185045]